LPS core biosynthesis in Photorhabdus laumondii subsp. laumondii (strain DSM 15139 / CIP 105565 / TT01) (Photorhabdus luminescens subsp. laumondii)

Class: Bacterial outer membrane biogenesis

Member: Phosphoheptose isomerase, gene gmhA (plu1193), UniProt Q7N7F7, EC 5.3.1.28
  2 D-sedoheptulose 7-phosphate = D-glycero-alpha-D-manno-heptose 7-phosphate + D-glycero-beta-D-manno-heptose 7-phosphate [RHEA:27489]
  Cofactors: Zn(2+)
  Location: Cytoplasm
Member: D-glycero-beta-D-manno-heptose-1,7-bisphosphate 7-phosphatase, gene gmhB1 (plu0698), UniProt Q7N8M1, EC 3.1.3.82
  D-glycero-beta-D-manno-heptose 1,7-bisphosphate + H2O = D-glycero-beta-D-manno-heptose 1-phosphate + phosphate [RHEA:28518]
  Location: Cytoplasm
  Function: Converts the D-glycero-beta-D-manno-heptose 1,7-bisphosphate intermediate into D-glycero-beta-D-manno-heptose 1-phosphate by removing the phosphate group at the C-7 position.
Member: ADP-L-glycero-D-manno-heptose-6-epimerase, gene hldD (plu4847), UniProt Q7MY46, EC 5.1.3.20
  ADP-D-glycero-beta-D-manno-heptose = ADP-L-glycero-beta-D-manno-heptose [RHEA:17577]
  Cofactors: NADP(+)
  Function: Catalyzes the interconversion between ADP-D-glycero-beta-D-manno-heptose and ADP-L-glycero-beta-D-manno-heptose via an epimerization at carbon 6 of the heptose.
Member: Bifunctional protein HldE, gene hldE (plu3968), UniProt Q7N0C3, EC 2.7.1.167, 2.7.7.70
  D-glycero-beta-D-manno-heptose 7-phosphate + ATP = D-glycero-beta-D-manno-heptose 1,7-bisphosphate + ADP + H(+) [RHEA:27473]
  D-glycero-beta-D-manno-heptose 1-phosphate + ATP + H(+) = ADP-D-glycero-beta-D-manno-heptose + diphosphate [RHEA:27465]
  Function: Catalyzes the phosphorylation of D-glycero-D-manno-heptose 7-phosphate at the C-1 position to selectively form D-glycero-beta-D-manno-heptose-1,7-bisphosphate.
  Function: Catalyzes the ADP transfer from ATP to D-glycero-beta-D-manno-heptose 1-phosphate, yielding ADP-D-glycero-beta-D-manno-heptose.
